Possible Homo sapiens genes, matched automatically to the figure's text: EPHA4, CDK5, MEGF10, MERTK, RHOA, CXCR1

Caption: (A) Activation of postsynaptic EphA4 receptors by astrocytic expressed ephrin A3 leads to a cofilin-dependent early phase of spine elongation and synaptic reorganization, which is followed by dendritic spine elimination via inhibition and disassembly of an integrin signaling complex consisting of Cas, FAK and Pyk2 (; ; ). Furthermore, EphA4-induced signaling through Cdk5, ephexin 1 and RhoA is required for ephrin A1 induced spine loss (). (B) Astrocytes also participate in activity-dependent phagocytosis and elimination of retinogeniculate synapses during development, which requires the MEGF10- and MERTK-dependent phagocytic pathways (). (C) Microglia-released C1q targets dendritic spines for elimination through the classical complement pathway. C1q triggers cleavage of C3 to C3b, which leads to CR3-dependent phagocytic removal by microglia (; ; ; ). In addition to CR3, microglia express the fractalkine receptor (CX3CR1), which is vital for the engulfment of synaptic material and pruning of dendritic spines by microglia ().
Paper: Dendritic Spine Elimination: Molecular Mechanisms and Implications. Ivar S. Stein, et al. Neuroscientist. ;25(1):27-47. PMC6167191, Figure 5
Pathway figure: Dendritic Spine Elimination: Molecular Mechanisms and Implications
